# LDLRAD3
Organism: Homo sapiens
Identifier: Q86YD5
Protein name: Low-density lipoprotein receptor class A domain-containing protein 3

Regulation collected from pathway and interaction resources:
- AR (Androgen receptor) regulates transcription of LDLRAD3 [HTRIdb; PMID 20610535]

Intercellular roles and location: cell surface, plasma membrane, plasma membrane transmembrane, receptor, transmembrane, transmembrane predicted